MNXR194068: reaction in the MetaNetX namespace

Reaction: 2 oxidized [2Fe-2S]-[ferredoxin] (MNXM1089881) + ent-kaur-16-en-19-ol (MNXM1364078) + H2O (WATER) = 2 reduced [2Fe-2S]-[ferredoxin] (MNXM1089882) + ent-kaur-16-ene (MNXM1188) + O2 (MNXM735438)
Not balanced or not checked.

The same reaction in each source database:
- Rhea 61536: ent-kaur-16-ene + 2 reduced [2Fe-2S]-[ferredoxin] + O2 + 2 H(+) = ent-kaur-16-en-19-ol + 2 oxidized [2Fe-2S]-[ferredoxin] + H2O
